nickel cofactor biosynthesis (MetaCyc pathway)

8 reactions in ModelSEED biochemistry, ordered through shared intermediates.

1. pyridin-1-ium-3-thioamide-5-thiocarboxylate mononucleotide Ni pincer complex <=> H+ + Ni2+ + P2TMN
  unnamed reaction, rxn40863; EC 4.99.1.12
2. PPi + 1-(5-O-phospho-beta-D-ribofuranosyl)-5-(sulfanylcarbonyl)pyridin-1-ium-3-carbonyl adenylate => ATP + H+ + PCTMN
  unnamed reaction, rxn41017
3. L-Cysteine-Desulfurases + 5-carboxy-1-(5-O-phospho-beta-D-ribofuranosyl)pyridin-1-ium-3-carbonyl adenylate <=> AMP + H+ + CPD-20511
  unnamed reaction, rxn41707
4. CPD-20511 <=> 2 H+ + Thyroglobulin-aminoacrylates + PCTMN
  unnamed reaction, rxn44676
5. H2CO3 + Deamido-NAD <=> AMP + 2 H+ + P2CMN
  unnamed reaction, rxn46283; EC 2.5.1.143
6. L-Cysteine-Desulfurases + 1-(5-O-phospho-beta-D-ribofuranosyl)-5-(sulfanylcarbonyl)pyridin-1-ium-3-carbonyl adenylate <=> AMP + H+ + CPD-20517
  unnamed reaction, rxn47390
7. CPD-20517 <=> 2 H+ + Thyroglobulin-aminoacrylates + P2TMN
  unnamed reaction, rxn45816
8. PPi + 5-carboxy-1-(5-O-phospho-beta-D-ribofuranosyl)pyridin-1-ium-3-carbonyl adenylate => ATP + H+ + P2CMN
  unnamed reaction, rxn48107

Classes: Cofactor, Prosthetic Group, Electron Carrier, and Vitamin Biosynthesis